Drug: Fipronil (JAN)
KEGG drug D01042

Properties:
- Formula: C12H4Cl2F6N4OS
- Exact mass: 435.9387
- Mol weight: 437.15

Efficacy:
- Insecticide, GABA-gated chloride channel inhibitor

Targets:
- GABA-gated chloride channel
- glutamate-gated chloride channel

Comment:
- Phenylpyrazole derivative
- Same as: C11099

Cross-references:
- CAS: 120068-37-3
- PubChem: 7848105
- LigandBox: D01042
- NIKKAJI: J562.376F
